1,2-bis(2-aminophenoxy)ethane N,N,N',N'-tetraacetic acid acetoxymethyl ester
Sus scrofa, Comparative Toxicogenomics Database, MeSH C070379

Interactions in context:
- 1,2-bis(2-aminophenoxy)ethane N,N,N',N'-tetraacetic acid acetoxymethyl ester inhibits the reaction [Cadmium Chloride results in increased expression of FOS mRNA] (PMID 7564105)
- 1,2-bis(2-aminophenoxy)ethane N,N,N',N'-tetraacetic acid acetoxymethyl ester inhibits the reaction [Cadmium Chloride results in increased phosphorylation of MAPK8 protein] (PMID 10696784)
- 1,2-bis(2-aminophenoxy)ethane N,N,N',N'-tetraacetic acid acetoxymethyl ester inhibits the reaction [Cadmium Chloride results in increased phosphorylation of MAPK9 protein] (PMID 10696784)
- 1,2-bis(2-aminophenoxy)ethane N,N,N',N'-tetraacetic acid acetoxymethyl ester inhibits the reaction [Aldosterone results in increased activity of NFE2L2 protein] (PMID 24512358)
